Organism: Polynucleobacter asymbioticus (strain DSM 18221 / CIP 109841 / QLW-P1DMWA-1) (Polynucleobacter necessarius subsp. asymbioticus)

Sub-pathway: glycine from L-serine
Step 1 of 1: Serine hydroxymethyltransferase, gene glyA (Pnuc_0279), UniProt A4SVI6, EC 2.1.2.1
  (6R)-5,10-methylene-5,6,7,8-tetrahydrofolate + glycine + H2O = (6S)-5,6,7,8-tetrahydrofolate + L-serine [RHEA:15481]
  Cofactors: pyridoxal 5'-phosphate
  Location: Cytoplasm
  Evidence for the pathway: by sequence model

Pathway: glycine biosynthesis (amino-acid biosynthesis) in Polynucleobacter asymbioticus (strain DSM 18221 / CIP 109841 / QLW-P1DMWA-1) (Polynucleobacter necessarius subsp. asymbioticus).
